(+)-camphor biosynthesis (MetaCyc pathway)

3 reactions in ModelSEED biochemistry, ordered through shared intermediates.

1. Geranyldiphosphate => (+)-Bornyl-diphosphate
  (+)-Bornyl-diphosphate lyase (decyclizing), rxn01469; EC 5.5.1.22, 5.5.1.8
2. H2O + (+)-Bornyl-diphosphate => PPi + d-Borneol
  Monoterpenyl-diphosphate pyrophosphohydrolase, rxn12170; EC 3.1.3.-, 3.1.7.3
3. NAD + d-Borneol <=> NADH + H+ + D-Camphor
  (+)-borneol:NAD+ oxidoreductase, rxn02110; EC 1.1.1.198; dG'0 2.2 +/- 0.4 kcal/mol (eQuilibrator)

Classes: Camphor Biosynthesis; Monoterpenoid Biosynthesis; Terpenoid Biosynthesis; Secondary Metabolite Biosynthesis

Contains: bornyl diphosphate biosynthesis